Possible Homo sapiens genes, matched automatically to the figure's text: CD14, LGALS9, HAVCR2, MTOR, YY1
Possible Mus musculus genes, matched automatically to the figure's text: Cd14, Lgals9, Havcr2, Mtor, Yy1

Caption: The sketch map of the signaling axis with the most significant co-expression pattern including YY1 (Yin and Yang 1 Transcription Factor), Hepatitis A Virus Cellular Receptor 2 (HAVCR2) and mTOR signaling pathway. In conclusion, this study inferred that the mechanism of YY1 regulating HAVCR2 and mTOR signaling pathway in the NK cells and the cellular communication between NK cells and CD14 + monocytes might play an important role in chronic phase of SCI and neuropathic pain.
Paper: The Integrated Transcriptome Bioinformatics Analysis Identifies Key Genes and Cellular Components for Spinal Cord Injury-Related Neuropathic Pain. Runzhi Huang, et al. Front Bioeng Biotechnol. 2020;8:101. PMC7042182, F8
Pathway figure: Sketch map of the signaling axis with the most significant co-expression pattern including YY1 (Yin and Yang 1 Transcription Factor), Hepatitis A Virus Cellular Receptor 2 (HAVCR2) and mTOR signaling pathway
